MNXR159572: Hexadecanoyl-[acyl-carrier-protein]:malonyl-[acyl-carrier-protein] C-acyltransferase

Reaction: 3 Oxooctadecanoyl acp + CO2 + acyl carrier protein = palmitoyl-[acyl-carrier protein] + carboxyacetyl-[acyl-carrier protein]
Not balanced or not checked.

The same reaction in each source database:
- BiGG MCMAT8m (Hexadecanoyl-[acyl-carrier-protein]:malonyl-[acyl-carrier-protein] C-acyltransferase): Acyl carrier protein + CO2 CO2 + 3 Oxooctadecanoyl acp = H+ + Malonyl-[acyl-carrier protein] + Palmitoyl-ACP (n-C16:0ACP)
